Category: Trigeminal Neuralgia, Idiopathic
Organism: Homo sapiens
Source: DisGeNet, disease

Members (12):
AIF1, CALCA, FOS, GFAP, GRIN1, IL1B, MAPK1, MAPK3, MAPK8, MAPK9, PRKCG, TNF